Proposed model for the role of ZmbZIP4 in maize root development and stress response
ZmbZIP4 Contributes to Stress Resistance in Maize by Regulating ABA Synthesis and Root Development. Haizhen Ma, et al. Plant Physiol. 2018 Oct;178(2):753-770. PMC6181033, F7

Proposed model for the role of ZmbZIP4 in maize root development and stress response. ABA could be induced by abiotic stress and then regulate the stress response via the core signaling pathway, which includes the PYR/PYL/RCAR receptor, PP2C proteins, SnRK2 family members, AREB/ABF transcription factors, and downstream regulated genes; ZmbZIP4 belonged to the transcription factor of the AREB/ABF subfamily. ZmbZIP4 could bind directly to the promoters of several genes that participated in ABA biosynthesis, which led to the ABA accumulation. Furthermore, ZmbZIP4 also could directly regulate some stress-related genes, transcription factors, and the Na+/H+ antiporter NHX3 to increase stress resistance. In addition, ZmbZIP4 also could target to the promoters of SCR, LRP1, and several auxin response genes to promote maize root development. Blue font indicates the genes targeted directly by ZmbZIP4.

Text mining of the figure suggests these Homo sapiens genes: ARF3, RAB18, LRP1
